GH JAK-STAT intracellular signaling pathway
STAT5 Signaling in Sexually Dimorphic Gene Expression and Growth Patterns. Helen W. Davey, et al. Am J Hum Genet. 1999 Oct;65(4):959-965. PMC1288266, F1

The GH JAK-STAT intracellular signaling pathway. GH binds to dimerized GH receptors, and the receptors and associated JAK2 phosphotyrosine kinases are phosphorylated (*). Latent cytoplasmic STAT5 proteins are recruited to the receptor-JAK2 complex and are activated by phosphorylation. Phosphorylated STAT5 proteins homo- or heterodimerize and translocate to the nucleus, where they bind to target DNA sequences. Intracellular signaling is turned off by several mechanisms. These include: (1) dephosphorylation by phosphatases; (2) degradation by proteasomes; (3) cytokine induction of SOCS proteins that either bind to receptor or JAK proteins to block subsequent signaling or mediate interactions with elongins B and C; and (4) PIAS proteins that interact directly with specific STAT proteins (note that PIAS5 has yet to be identified).

Text mining of the figure suggests these Homo sapiens genes: CDK9, MAPK8, JAK2, PI3, CISH, MAPK14, MAPK12, MAPK3, MAPK11, MAPK13, MAPK1, MAPK9, MAPK10
